MNXR143132: UDP-GlcNAc:N-acetyl-D-glucosaminyl diphosphodolichol N-acetyl-D-glucosaminyltransferase (liver)

Reaction: 10 UDP (MNXM1102128) + N,N'-Diacetylchitobiosyldiphosphodolichol, human liver homolog (MNXM148361) = 10 UDP-N-acetyl-alpha-D-glucosamine (MNXM1104529) + N-Acetyl-D-glucosaminyldiphosphodolichol, human liver homolog (MNXM148369)
Not balanced or not checked.
Compounds:
- UDP (MNXM1102128; chebi:58223), C9H11N2O12P2, charge -3, SMILES O=C1C=CN([C@@H]2O[C@H](COP(=O)([O-])OP(=O)([O-])[O-])[C@@H](O)[C@H]2O)C(=O)N1
- N,N'-Diacetylchitobiosyldiphosphodolichol, human liver homolog (MNXM148361; biggM:chito2pdol__L)
- UDP-N-acetyl-alpha-D-glucosamine (MNXM1104529; chebi:57705), C17H25N3O17P2, charge -2, SMILES CC(=O)N[C@H]1[C@@H](OP(=O)([O-])OP(=O)([O-])OC[C@H]2O[C@@H](N3C=CC(=O)NC3=O)[C@H](O)[C@@H]2O)O[C@H](CO)[C@@H](O)[C@@H]1O
- N-Acetyl-D-glucosaminyldiphosphodolichol, human liver homolog (MNXM148369; biggM:naglc2p__L)

The same reaction in each source database:
- BiGG GLCNACT_L (UDP-GlcNAc:N-acetyl-D-glucosaminyl diphosphodolichol N-acetyl-D-glucosaminyltransferase (liver)): H+ + UDP C9H11N2O12P2 + 0.1 N,N'-Diacetylchitobiosyldiphosphodolichol, human liver homolog = UDP-N-acetyl-D-glucosamine + 0.1 N-Acetyl-D-glucosaminyldiphosphodolichol, human liver homolog
